Organism: Mus musculus

Ligands in cell-cell communication lists:
1. Ceacam1 (Cell adhesion molecule CEACAM1): listed by CellChatDB v2; CEACAM signalling; cell-cell contact; PMID 24104458
2. Ceacam2 (Cell adhesion molecule CEACAM2): listed by CellChatDB v2; CEACAM signalling; cell-cell contact; PMID 24104458

Receptor: Cd1d1
Protein name: Antigen-presenting glycoprotein CD1d1